Kinase: MAPK3 (mitogen-activated protein kinase 3)
Species: Oryctolagus cuniculus
Database: PhosphoSitePlus kinase-substrate dataset
Notation: residue and position, then seven residues on each side, with modifiable residues in lower case

Substrates (1):
- CACNA1B (calcium voltage-gated channel subunit alpha1 B): S411 DRNAEEKsPLDAVLK (in vitro, human kinase); S447 TGLCAPGsPFARASL (in vitro, human kinase)
